MET16 (SGD:S000006371)
GO-CAM causal activity model. Organism: Saccharomyces cerevisiae S288C.

Annotated activities:
- MET16 acts in sulfate assimilation [direct assay: PMID 3060034]
- MET16 has phosphoadenylyl-sulfate reductase (thioredoxin) activity [direct assay: PMID 3060034]
Other statements:
- MET16 (located in cytoplasm) [curator inference: PMID 3060034]
- phosphoadenylyl-sulfate reductase (thioredoxin) activity